PER1 (period circadian regulator 1)
Homo sapiens, OmniPath curated transcription factor targets

Targets, with the resources that list them (3):
- BAX (BCL2 associated X, apoptosis regulator): TRRUST; PMID 19675098
- BCL2 (BCL2 apoptosis regulator): TRRUST; PMID 19675098
- SLC5A1 (solute carrier family 5 member 1): TRRUST; PMID 22526585
